Pathway figure: Review: Precision medicine and driver mutations: Computational methods, functional assays and conformational principles for interpreting cancer drivers
Paper: Review: Precision medicine and driver mutations: Computational methods, functional assays and conformational principles for interpreting cancer drivers. Ruth Nussinov, et al. PLoS Comput Biol. 2019 Mar;15(3):e1006658. PMC6438456, F10
Text mining of the figure suggests these Homo sapiens genes: EGFR, PTEN, APC, GSK3B, RICTOR, MTOR, MLST8, CTNNB1, CA1, ELK1

Caption: Representatives shown for the MAPK, PI3K/Akt, and Wnt pathways. In the MAPK pathway, Ras gets activated in the presence of the EGFR signal and forms nanoclusters that promote Raf dimerization. Autophosphorylated, active Raf dimer phosphorylates and activatesMEK 1/2, and subsequently phosphorylates and activates ERK 1/2, leading to cell proliferation. In the PI3K/Akt pathway, both Ras and RTK activate PI3K, recruiting it to the plasma membrane, where PI3K phosphorylates PIP2 to produce PIP3. The tumor suppressor PTEN can reverse the PIP3 production. PIP3 recruits both PDK and Akt to the plasma membrane, where PDK and mTORC2 activate Akt, and active Akt phosphorylates the mTORC1, leading to cell growth. The canonical Wnt pathway involves an accumulation of β-catenin in the cytoplasm and translocates β-catenin to the nucleus where it binds to TCF/LEF transcription factors. β-catenin upregulates c-Myc. In the noncanonical Wnt pathway, CaM-bound CaMKII interfere with the canonical β-catenin/TCF/LEF signaling. CaM, Ca2+-calmodulin; EGFR, epidermal growth factor receptor; ERK, extracellular signal-regulated kinase; MAPK, Raf/MEK/ERK; MEK, MAPK kinase; mTORC1, mTOR complex 1; mTORC2, mTOR complex 2; PDK, phosphoinositide-dependent protein kinase; PIP2, phosphatidylinositol 4,5-bisphosphate; PIP3, phosphatidylinositol 3,4,5-bisphosphate; PTEN, phosphatase and tensin homolog; RTK, receptor tyrosine kinase; TCF/LEF, T-cell factor/lymphoid enhancing factor.
